RHEA:87311: phosphoenolpyruvate(out) = phosphoenolpyruvate(in)

Left side:
- phosphoenolpyruvate [phosphonatoenolpyruvate] (outside): CHEBI:58702; formula C3H2O6P, charge -3; SMILES C=C(OP(=O)([O-])[O-])C(=O)[O-]
Right side:
- phosphoenolpyruvate [phosphonatoenolpyruvate] (inside): CHEBI:58702; formula C3H2O6P, charge -3; SMILES C=C(OP(=O)([O-])[O-])C(=O)[O-]
Reaction SMILES (left to right): C=C(OP(=O)([O-])[O-])C(=O)[O-]>>C=C(OP(=O)([O-])[O-])C(=O)[O-]
Status: approved, transport across a membrane, chemically balanced.
Cross-references: MetaCyc TRANS-RXN-400
Comment: The transport mechanism is unknown.

Enzymes curated in Swiss-Prot (4 proteins, 4 organisms):
- Mus musculus (Mouse): Slc25a35, Solute carrier family 25 member 35 (Q5SWT3; experimental; PMID:41850288)
- Bos taurus (Bovine): SLC25A35, Solute carrier family 25 member 35 (Q58DS3; by similarity)
- Danio rerio (Zebrafish) (Brachydanio rerio): slc25a35, Solute carrier family 25 member 35 (A3KPP4; by similarity)
- Homo sapiens (Human): SLC25A35, Solute carrier family 25 member 35 (Q3KQZ1; by similarity)

Literature: PMID:41850288
